Predicted human protein complexes, hu.MAP 2.0, confidence level 4 of 5 (1 is the highest)

Complex 03188: SPATA20, RAVER2, ZNF566, HDAC4
Complex 03189: SERPINB5, HIBADH, CNN1
Complex 03190: ATP4A, KLK8
Complex 03191: KLHL23, ACOT8, PML
Complex 03193: RNF126, UBL4A, GET4, GET1, GET3, BAG6
Complex 03194: CUEDC1, ZNF114
Complex 03197: L3MBTL1, SATB2
Complex 03201: NYNRIN, CRYAB
Complex 03202: LRPAP1, LRP1B, VLDLR, LRP8, LRP4
Complex 03203: BICRAL, SPIRE2, MRTFA, POTEJ, BCL7A
Complex 03206: PPP2R3C, CEP350, CEP19, CEP43, MSL3, MSL2
Complex 03211: RNASET2, MAN2B1, ACSF2
Complex 03213: SLC25A17, EVA1B, VSIG1
Complex 03215: KCNG4, CST1, CST4
Complex 03218: SLC4A1AP, RBM11
Complex 03232: SDHAF2, PDZRN3, ELAVL1, ERP44, SDHB, SDHA
Complex 03236: NUP50, KPNA5, WDHD1, RNGTT, KIFC1
Complex 03240: GABARAP, RWDD2A
Complex 03242: C6orf226, PEX13, ACAA1, PEX7
Complex 03246: HMGB2, HMGB1
Complex 03249: RMND5B, TLL1, TLL2, BMP1
Complex 03253: YY1AP1, SS18L2, ZNF524, ADNP, VRK3
Complex 03259: ALDH1L2, LRRC42, KLHL18, LRRC39, SUGT1
Complex 03264: MAB21L2, MIEF1, MAOB, MAOA
Complex 03270: RBPMS2, RBPMS
Complex 03272: SLC39A8, TAOK2
Complex 03281: TMT1B, IRGC
Complex 03283: U2SURP, RBM17, RBM10, PRDX1, CHERP, RBM5
Complex 03284: RALYL, PYCR2, NOL4L, SKA3, SKA2, SKA1
Complex 03285: LRRC20, ACTBL2, PDCL2
Complex 03287: SLC25A51, C1GALT1, TMEM67, MRAP2, CD27
Complex 03288: MAPRE2, SACM1L, COPG2, COPB1, COPB2, ARCN1, COPG1, COPE, COPA
Complex 03290: AGTRAP, CYB5D2, NPTX2, PTX3
Complex 03291: TRMT12, ZNF556
Complex 03292: ZNF512B, TJAP1, HOXC6, MRTFB, FHL3
Complex 03297: GBP2, GBP1, GBP3
Complex 03300: COX7A2, COX6B1
Complex 03301: NDUFAF3, ALKBH7, NDUFS7, CHDH
Complex 03302: NUDT9, GLO1
Complex 03303: NXF2;NXF2B, LNX1